Operon: rrnE-16S->rrnE-5S operon
Species: Bacillus subtilis 168
Database: SubtiWiki

Genes in order:
1. rrnE
2. 16S
3. rrnE
4. 23S
5. rrnE
6. 5S
